Relations of Homo sapiens ART1 in HumanCyc, through Pathway Commons
These relations were computed from reaction records, so a cited paper may support only one of the underlying steps.

ART1 catalyses a step that follows the step catalysed by ADPRH; KDM3A [PMID 16603237, 27337104]; KDM5C [PMID 27337104]; KDM6B [PMID 27337104]; PARK7 [PMID 25416785].
ART1 catalyses a step that precedes the step catalysed by ADPRH; NAMPT [PMID 16783377]; NNMT.
ART1 controls production of Protein-omega-N-(ADP-D-ribosyl)-L-arginine; nicotinamide.